Protein: zakA
Organism: Dictyostelium discoideum
Source: Gene Ontology annotations (dictyBase)
Regulator gene: DDB_G0276025, CZAK family protein kinase

Targets (1):
- zakA (Q75JK0), CZAK family protein kinase: target of protein tyrosine kinase activity, direct assay, PMID 10571182
